MNXR149990: zeaxanthin,donor:oxygen oxidoreductase (adonixanthin-forming)

Reaction: 2 Reduced acceptor (MNXM1102419) + all-trans-zeaxanthin (MNXM1364630) + 2 O2 (MNXM735438) = all-trans-adonixanthin (MNXM3897) + 2 Acceptor (MNXM8975) + 3 H2O (WATER)
Not balanced or not checked.
Compounds:
- Reduced acceptor (MNXM1102419; keggC:C00030)
- all-trans-zeaxanthin (MNXM1364630; chebi:27547), C40H56O2, charge 0, SMILES CC1=C(/C=C/C(C)=C/C=C/C(C)=C/C=C/C=C(C)/C=C/C=C(C)/C=C/C2=C(C)C[C@@H](O)CC2(C)C)C(C)(C)C[C@H](O)C1
- O2 (MNXM735438; chebi:15379), O2, charge 0, SMILES O=O
- all-trans-adonixanthin (MNXM3897; chebi:80217), C40H54O3, charge 0, SMILES CC1=C(/C=C/C(C)=C/C=C/C(C)=C/C=C/C=C(C)/C=C/C=C(C)/C=C/C2=C(C)C(=O)[C@@H](O)CC2(C)C)C(C)(C)C[C@H](O)C1
- Acceptor (MNXM8975; keggC:C00028)
- H2O (WATER; mnx:WATER), H2O, charge 0, SMILES [H]O[H]
EC numbers: 1.14.99.64 (zeaxanthin 4-ketolase)

The same reaction in each source database:
- KEGG R07571 (zeaxanthin,donor:oxygen oxidoreductase (adonixanthin-forming)): Zeaxanthin + 2 Reduced acceptor + 2 Oxygen <=> Adonixanthin + 2 Acceptor + 3 H2O
